2,2-bis(4-hydroxyphenyl)-1,1,1-trichloroethane
Anolis carolinensis, Comparative Toxicogenomics Database, MeSH C404910

2,2-bis(4-hydroxyphenyl)-1,1,1-trichloroethane binds to protein:
- ESR1 (PMID 11162928)
